Polr1f (MGI:MGI:106292)
Organism: Mus musculus
Type: Gene Ontology causal activity model

Annotated activities:
- Polr1f acts causally upstream of or within cellular response to leukemia inhibitory factor [PMID 20439489]